# Genistein 8-C-glucoside
KEGG compound C10420

Properties
  Formula: C21H20O10
  Exact mass: 432.1056
  Mol weight: 432.38

Classification
  Lipids > PK  Polyketides > PK12 Flavonoids > PK1205 Isoflavonoids
  Phytochemical compounds > Flavonoids > Isoflavonoids > Isoflavones
  Glycosides > C-glycosides

Cross-references
  CAS: 66026-80-0
  PubChem: 12606
  ChEBI: 5304
  LIPIDMAPS: LMPK12050163
  KNApSAcK: C00006118
  NIKKAJI: J535.048D
